RHEA:20896: urea carboxylase

Enzyme classification: EC 6.3.4.6, urea carboxylase
Equation: urea + hydrogencarbonate + ATP = urea-1-carboxylate + ADP + phosphate + H(+)
Left side:
- urea: CHEBI:16199; formula CH4N2O, charge 0; SMILES NC(N)=O
- hydrogencarbonate: CHEBI:17544; formula CHO3, charge -1; SMILES O=C([O-])O
- ATP [ATP(4−)]: CHEBI:30616; formula C10H12N5O13P3, charge -4; SMILES Nc1ncnc2c1ncn2[C@@H]1O[C@H](COP(=O)([O-])OP(=O)([O-])OP(=O)([O-])[O-])[C@@H](O)[C@H]1O
Right side:
- urea-1-carboxylate: CHEBI:15832; formula C2H3N2O3, charge -1; SMILES NC(=O)NC(=O)[O-]
- ADP [ADP(3−)]: CHEBI:456216; formula C10H12N5O10P2, charge -3; SMILES Nc1ncnc2c1ncn2[C@@H]1O[C@H](COP(=O)([O-])OP(=O)([O-])[O-])[C@@H](O)[C@H]1O
- phosphate [hydrogenphosphate]: CHEBI:43474; formula HO4P, charge -2; SMILES O=P([O-])([O-])O
- H(+) [hydron]: CHEBI:15378; formula H, charge 1; SMILES [H+]
Reaction SMILES (left to right): NC(N)=O.O=C([O-])O.NC1=NC=NC2=C1N=CN2[C@@H]1O[C@H](COP(=O)([O-])OP(=O)([O-])OP(=O)([O-])[O-])[C@@H](O)[C@H]1O>>NC(=O)NC(=O)[O-].NC1=NC=NC2=C1N=CN2[C@@H]1O[C@H](COP(=O)([O-])OP(=O)([O-])[O-])[C@@H](O)[C@H]1O.O=P([O-])([O-])O.[H+]
Status: approved, chemically balanced.
Gene Ontology function: GO:0004847 urea carboxylase activity
Cross-references: MetaCyc UREA-CARBOXYLASE-RXN; KEGG R00774

Enzymes curated in Swiss-Prot (3 proteins, 3 organisms):
- Aspergillus nidulans (strain FGSC A4 / ATCC 38163 / CBS 112.46 / NRRL 194 / M139) (Emericella nidulans): lamA, Putative urea carboxylase (P38095)
- Lachancea kluyveri (Yeast) (Saccharomyces kluyveri): DUR1,2, Urea amidolyase (A5H0J2)
- Saccharomyces cerevisiae (strain ATCC 204508 / S288c) (Baker's yeast): DUR1,2, Urea amidolyase (P32528)

Literature: PMID:18550080, PMID:15090492, PMID:6124544
